Pathway figure: Understanding entropy
Paper: Preventing Alzheimer's disease by means of natural selection. Lloyd A. Demetrius, et al. J R Soc Interface. 2015 Jan 6;12(102):20140919. PMC4277082, F1

Caption: Understanding entropy. Thermodynamic entropy refers to the spreading of energy within an inanimate matter—solid, liquid or gas. The quantity describes the number of accessible energy states within the aggregate. The molecules in a solid occupy a fixed position and the number of accessible energy states is small. A solid has low entropy. The molecules of a gas enclosed within a container are free to move about and have access to a large number of energy states. A gas has high entropy. Evolutionary entropy refers to the diversity of pathways within a metabolic network. The quantity describes the number of accessible pathways of energy flow. Glycolysis has a simple pathway of energy flow and the rate at which energy is taken from the environment and reinvested into metabolic activities is low, giving it low evolutionary entropy. By contrast, oxidative phosphorylation has several distinct pathways of energy flow and includes a large number of interacting enzymes. The rate at which energy precursors are reinvested in metabolic activity is high. Thus, OxPhos has high evolutionary entropy. G6P, glucose-6-phosphate; F6P, fructose-6-phosphate; AcetylCo-A, acetyl coenzyme A; TCA, tricarboxylic acid; NADH, nicotinamide adenine dinucleotide; ATP, adenosine triphosphate. (Online version in colour.)
